One carbon metabolism in human lung cancer
One carbon metabolism in human lung cancer. Sha Yao, et al. Transl Lung Cancer Res. 2021 Jun;10(6):2523-2538. PMC8264328, F1

Schematic representation of the one-carbon metabolic cycles including the de novo serine synthesis pathway and the folate metabolism.

Possible Homo sapiens genes, matched automatically to the figure's text: TYMS, MTHFD1, SHMT2, MTHFD2
